Level of organisation: Organ
Organ: circulatory system
Component: process vasodilation (GO:0042311), object blood vessel (UBERON:0001981), action abnormal
Upstream events: KE6 : Depletion, Nitric Oxide
Downstream events: KE8 : Increase, Vascular Resistance
Taxa (evidence): Homo sapiens (high), Oryctolagus cuniculus (low), Mus musculus (moderate), Rattus norvegicus (moderate)
Life stages: All life stages (high)
Sex: Unspecific (high)

Name: KE7 : Impaired, Vasodilation
Key event 937, AOP-Wiki

Part of:
- Peptide Oxidation Leading to Hypertension (AOP 149, as key event)

How it works:
Vasodilation refers to the widening or increase in the diameter of blood vessels (e.g. large arteries, large veins, small arterioles) that is caused by the relaxation of vascular smooth muscle cells (VSMCs) within the walls of blood vessels, thus increasing blood flow and decreasing arterial blood pressure and heart rate (Siddiqui, 2011). VSMC relaxation is regulated through a number of mechanisms, including cyclic GMP-dependent hyperpolarization and relaxation via nitric oxide (NO), cAMP-dependent hyperpolarization via prostaglandins, and stimulation of potassium channels via endothelial-derived hyperpolarizing factors (Durand and Gutterman, 2013). Under oxidative stress, decreased NO bioavailability results in impaired vasodilation, which is associated with cardiovascular diseases such as hypertension (Silva et al., 2012).

How it is measured or detected:
Endothelium-dependent vasodilation can be measured using invasive and non-invasive methods (Raitakari and Celermajer, 2000). For the invasive approach, vasodilation is measured after intra-arterial pharmacologic stimulation with substances that enhance NO release (e.g. acetylcholine, bradykinin). The non-invasive ultrasound-based method evaluates flow-mediated vasodilation (FMD) in the superficial arteries, such as brachial, radial, or femoral vessels.
Guidelines for the measurement of FMD have been published (Corretti et al. 2002).

Taxonomic applicability:
Vasodilation has been observed in humans, rabbits, mice and rats.

References:
Guidelines for the ultrasound assessment of endothelial-dependent flow-mediated vasodilation of the brachial artery
Corretti MC, Anderson TJ, Benjamin EJ, Celermajer D, Charbonneau F, Creager MA, Deanfield J, Drexler H, Gerhard-Herman M, Herrington D, Vallance P, Vita J, Vogel R. Guidelines for the ultrasound assessment of endothelial-dependent flow-mediated vasodilation of the brachial artery. Journal of the American College of Cardiology, 2002, 39 (2) 257-265
Durand, M.J., and Gutterman, D.D. (2013). Diversity in mechanisms of endothelium-dependent vasodilation in health and disease. Microcirc. N. Y. N 1994 20, 239–247.
Raitakari, O.T., and Celermajer, D.S. (2000). Flow-mediated dilatation. Br. J. Clin. Pharmacol. 50, 397–404.
Siddiqui, A. (2011). Effects of Vasodilation and Arterial Resistance on Cardiac Output. J. Clin. Exp. Cardiol. 02.
Silva, B.R., Pernomian, L., and Bendhack, L.M. (2012). Contribution of oxidative stress to endothelial dysfunction in hypertension. Front. Physiol. 3, 441.